iUMNK88_1353: Transport, Inner Membrane (part 2 of 3)
Organism: Escherichia coli UMNK88
333 reactions and 242 genes.

117. Sn-glycerol-3-phosphoglycerol transport via ABC system (periplasm) (G3PGabcpp)
   ATP [cytosol] + Glycerophosphoglycerol [periplasm] + H2O [cytosol] → ADP [cytosol] + Glycerophosphoglycerol [cytosol] + H+ [cytosol] + Phosphate [cytosol]
   Genes: UMNK88_4220 and UMNK88_4221 and UMNK88_4218 and UMNK88_4219
   MetaNetX MNXR99885

118. Sn-glycerol-3-phosphoethanolamine transport via ABC system (periplasm) (G3PIabcpp)
   ATP [cytosol] + Sn-Glycero-3-phospho-1-inositol [periplasm] + H2O [cytosol] → ADP [cytosol] + Sn-Glycero-3-phospho-1-inositol [cytosol] + H+ [cytosol] + Phosphate [cytosol]
   Genes: UMNK88_4220 and UMNK88_4221 and UMNK88_4218 and UMNK88_4219
   MetaNetX MNXR99887

119. Sn-glycerol-3-phosphoserine transport via ABC system (periplasm) (G3PSabcpp)
   ATP [cytosol] + Glycerophosphoserine [periplasm] + H2O [cytosol] → ADP [cytosol] + Glycerophosphoserine [cytosol] + H+ [cytosol] + Phosphate [cytosol]
   Genes: UMNK88_4220 and UMNK88_4221 and UMNK88_4218 and UMNK88_4219
   MetaNetX MNXR99892

120. D-Glucosamine 6-phosphate transport via phosphate antiport (periplasm) (GAM6Pt6_2pp)
   D-Glucosamine 6-phosphate [periplasm] + 2 Phosphate [cytosol] → D-Glucosamine 6-phosphate [cytosol] + 2 Phosphate [periplasm]
   Genes: UMNK88_4475
   MetaNetX MNXR100032

121. D-glucosamine transport via PEP:Pyr PTS (periplasm) (GAMptspp)
   D-Glucosamine [periplasm] + Phosphoenolpyruvate [cytosol] → D-Glucosamine 6-phosphate [cytosol] + Pyruvate [cytosol]
   Genes: UMNK88_2287 and UMNK88_2288 and UMNK88_2289 and UMNK88_3017 and ptsP [UMNK88_3018]
   MetaNetX MNXR100034

122. Glucose-6-phosphate transport via phosphate antiport (periplasm) (G6Pt6_2pp)
   D-Glucose 6-phosphate [periplasm] + 2 Phosphate [cytosol] → D-Glucose 6-phosphate [cytosol] + 2 Phosphate [periplasm]
   Genes: UMNK88_4475
   MetaNetX MNXR99913

123. L-galactonate transport via proton symport (periplasm) (GALCTNLt2pp)
   L-Galactonate [periplasm] + H+ [periplasm] → L-Galactonate [cytosol] + H+ [cytosol]
   Genes: UMNK88_5271
   Rhea 28823, 28824; MetaNetX MNXR99958

124. D-galactonate transport via proton symport (periplasm) (GALCTNt2pp)
   D-Galactonate [periplasm] + H+ [periplasm] → D-Galactonate [cytosol] + H+ [cytosol]
   Genes: UMNK88_4500
   Rhea 29836, 29838; MetaNetX MNXR99960

125. D-galactarte transport via proton symport, reversible (periplasm) (GALCTt2rpp)
   D-Galactarate [periplasm] + H+ [periplasm] ⇌ D-Galactarate [cytosol] + H+ [cytosol]
   Genes: UMNK88_3472 or UMNK88_3883
   MetaNetX MNXR99962

126. D-gluconate transport via proton symport, reversible (periplasm) (GLCNt2rpp)
   D-Gluconate [periplasm] + H+ [periplasm] ⇌ D-Gluconate [cytosol] + H+ [cytosol]
   Genes: UMNK88_5241 or UMNK88_4205 or UMNK88_4183
   Rhea 28834, 28831; MetaNetX MNXR100209

127. D-galacturonate transport via proton symport, reversible (periplasm) (GALURt2rpp)
   D-Galacturonate [periplasm] + H+ [periplasm] ⇌ D-Galacturonate [cytosol] + H+ [cytosol]
   Genes: UMNK88_3849
   MetaNetX MNXR100020

128. D-galactose transport via ABC system (periplasm) (GALabcpp), EC 3.6.3.17
   ATP [cytosol] + D-Galactose [periplasm] + H2O [cytosol] → ADP [cytosol] + D-Galactose [cytosol] + H+ [cytosol] + Phosphate [cytosol]
   Genes: (UMNK88_2694 and UMNK88_2695 and UMNK88_2693) or (UMNK88_5177 and UMNK88_5174 and UMNK88_5175 and UMNK88_5176)
   MetaNetX MNXR100023

129. D-galactose transport in via proton symport (periplasm) (GALt2pp)
   D-Galactose [periplasm] + H+ [periplasm] → D-Galactose [cytosol] + H+ [cytosol]
   Genes: UMNK88_3639
   Rhea 29019, 29022; MetaNetX MNXR100026

130. D-glucarate transport via proton symport, reversible (periplasm) (GLCRt2rpp)
   D-Glucarate [periplasm] + H+ [periplasm] ⇌ D-Glucarate [cytosol] + H+ [cytosol]
   Genes: UMNK88_3883 or UMNK88_3472
   MetaNetX MNXR100221

131. D-glucuronate transport via proton symport, reversible (periplasm) (GLCURt2rpp)
   D-Glucuronate [periplasm] + H+ [periplasm] ⇌ D-Glucuronate [cytosol] + H+ [cytosol]
   Genes: kdgT [UMNK88_4747] or UMNK88_3849
   Rhea 28956, 28958; MetaNetX MNXR100234

132. D-glucose transport via ABC system (periplasm) (GLCabcpp), EC 3.6.3.17
   ATP [cytosol] + D-Glucose [periplasm] + H2O [cytosol] → ADP [cytosol] + D-Glucose [cytosol] + H+ [cytosol] + Phosphate [cytosol]
   Genes: UMNK88_2694 and UMNK88_2695 and UMNK88_2693
   MetaNetX MNXR100236

133. D-glucose transport via PEP:Pyr PTS (periplasm) (GLCptspp)
   D-Glucose [periplasm] + Phosphoenolpyruvate [cytosol] → D-Glucose 6-phosphate [cytosol] + Pyruvate [cytosol]
   Genes: (ptbA [UMNK88_3019] and UMNK88_2080 and UMNK88_3017 and ptsP [UMNK88_3018]) or (ptbA [UMNK88_3019] and ptsG [UMNK88_1371] and UMNK88_3017 and ptsP [UMNK88_3018]) or (UMNK88_2287 and UMNK88_2288 and UMNK88_2289 and UMNK88_3017 and ptsP [UMNK88_3018])
   MetaNetX MNXR100237

134. D-glucose transport in via proton symport (periplasm) (GLCt2pp)
   D-Glucose [periplasm] + H+ [periplasm] → D-Glucose [cytosol] + H+ [cytosol]
   Genes: UMNK88_3639
   MetaNetX MNXR100238

135. L-glutamine transport via ABC system (periplasm) (GLNabcpp), EC 3.6.3.21
   ATP [cytosol] + L-Glutamine [periplasm] + H2O [cytosol] → ADP [cytosol] + L-Glutamine [cytosol] + H+ [cytosol] + Phosphate [cytosol]
   Genes: UMNK88_851 and UMNK88_850 and UMNK88_849
   Rhea 29895, 29897; MetaNetX MNXR100258

136. L-glutamate transport via ABC system (periplasm) (GLUabcpp), EC 3.6.3.21
   ATP [cytosol] + L-Glutamate [periplasm] + H2O [cytosol] → ADP [cytosol] + L-Glutamate [cytosol] + H+ [cytosol] + Phosphate [cytosol]
   Genes: gltI [UMNK88_692] and gltJ [UMNK88_691] and gltK [UMNK88_690] and gltL [UMNK88_689]
   Rhea 29038, 29035; MetaNetX MNXR100299

137. 4-aminobutyrate/glutamate antiport (periplasm) (GLUABUTt7pp)
   4-Aminobutanoate [cytosol] + L-Glutamate [periplasm] ⇌ 4-Aminobutanoate [periplasm] + L-Glutamate [cytosol]
   Genes: gadC [UMNK88_1897]
   Rhea 28919, 28920; MetaNetX MNXR100276

138. 4-aminobutyrate transport in via proton symport (periplasm) (ABUTt2pp)
   4-Aminobutanoate [periplasm] + H+ [periplasm] → 4-Aminobutanoate [cytosol] + H+ [cytosol]
   Genes: gabP [UMNK88_3332]
   Rhea 28916, 28917; MetaNetX MNXR94994

139. L-glutamate transport via proton symport, reversible (periplasm) (GLUt2rpp)
   L-Glutamate [periplasm] + H+ [periplasm] ⇌ L-Glutamate [cytosol] + H+ [cytosol]
   Genes: UMNK88_4939
   MetaNetX MNXR100300

140. Na+/glutamate symport (periplasm) (GLUt4pp)
   L-Glutamate [periplasm] + Sodium [periplasm] → L-Glutamate [cytosol] + Sodium [cytosol]
   Genes: gltS [UMNK88_4458]
   Rhea 29034, 29033; MetaNetX MNXR100285

141. Glyceraldehyde facilitated diffusion (periplasm) (GLYALDtpp)
   D-Glyceraldehyde [periplasm] ⇌ D-Glyceraldehyde [cytosol]
   Genes: UMNK88_4764
   MetaNetX MNXR100311

142. Glycine betaine transport via ABC system (periplasm) (GLYBabcpp)
   ATP [cytosol] + Glycine betaine [periplasm] + H2O [cytosol] → ADP [cytosol] + Glycine betaine [cytosol] + H+ [cytosol] + Phosphate [cytosol]
   Genes: UMNK88_2671 and UMNK88_2672 and UMNK88_2673 and UMNK88_2674
   Rhea 32784, 32785; MetaNetX MNXR100314

143. Glycine betaine transport via proton symport (periplasm) (GLYBt2pp_copy1)
   Glycine betaine [periplasm] + H+ [periplasm] → Glycine betaine [cytosol] + H+ [cytosol]
   Genes: yeaV or UMNK88_4975
   MetaNetX MNXR100315

144. Sn-Glycerol 2-phosphate transport via ABC system (periplasm) (GLYC2Pabcpp)
   ATP [cytosol] + Glycerol 2-phosphate [periplasm] + H2O [cytosol] → ADP [cytosol] + Glycerol 2-phosphate [cytosol] + H+ [cytosol] + Phosphate [cytosol]
   Genes: UMNK88_4220 and UMNK88_4221 and UMNK88_4218 and UMNK88_4219
   Rhea 34761, 34759; MetaNetX MNXR100318

145. Sn-Glycerol 3-phosphate transport via ABC system (periplasm) (GLYC3Pabcpp), EC 3.6.3.20
   ATP [cytosol] + Glycerol 3-phosphate [periplasm] + H2O [cytosol] → ADP [cytosol] + Glycerol 3-phosphate [cytosol] + H+ [cytosol] + Phosphate [cytosol]
   Genes: UMNK88_4220 and UMNK88_4221 and UMNK88_4218 and UMNK88_4219
   Rhea 21669, 21670; MetaNetX MNXR100320

146. Glycerol-3-phosphate : phosphate antiporter (periplasm) (GLYC3Pt6pp)
   Glycerol 3-phosphate [periplasm] + Phosphate [cytosol] → Glycerol 3-phosphate [cytosol] + Phosphate [periplasm]
   Genes: glpT [UMNK88_2789]
   Rhea 29016, 29015; MetaNetX MNXR100321

147. D-glycerate transport via proton symport, reversible (periplasm) (GLYCAt2rpp)
   (R)-Glycerate [periplasm] + H+ [periplasm] ⇌ (R)-Glycerate [cytosol] + H+ [cytosol]
   Genes: UMNK88_3472 or UMNK88_3883
   MetaNetX MNXR100322

148. Guanosine transport in via proton symport (periplasm) (GSNt2pp)
   Guanosine [periplasm] + H+ [periplasm] → Guanosine [cytosol] + H+ [cytosol]
   Genes: UMNK88_3663
   MetaNetX MNXR100434

149. Glycolate transport via proton symport, reversible (periplasm) (GLYCLTt2rpp)
   Glycolate [periplasm] + H+ [periplasm] ⇌ Glycolate [cytosol] + H+ [cytosol]
   Genes: UMNK88_3724
   Rhea 29414, 29413; MetaNetX MNXR100334

150. Glycolate transport via sodium symport (periplasm) (GLYCLTt4pp)
   Glycolate [periplasm] + Sodium [periplasm] → Glycolate [cytosol] + Sodium [cytosol]
   Genes: actP [UMNK88_4927]
   MetaNetX MNXR100335

151. Glycerol transport via channel (periplasm) (GLYCtpp)
   Glycerol [cytosol] ⇌ Glycerol [periplasm]
   Genes: UMNK88_4764 (can also be spontaneous)
   Rhea 29676, 29678; MetaNetX MNXR100343

152. Glycine transport in via proton symport (periplasm) (GLYt2pp_copy1)
   Glycine [periplasm] + H+ [periplasm] → Glycine [cytosol] + H+ [cytosol]
   Genes: UMNK88_5155 or yeaV
   Rhea 28901, 28902; MetaNetX MNXR100368

153. Glycine transport in via proton symport (periplasm) (GLYt2pp_copy2)
   Glycine [periplasm] + H+ [periplasm] ⇌ Glycine [cytosol] + H+ [cytosol]
   Rhea 28901, 28902; MetaNetX MNXR100368

154. Glycine transport in via sodium symport (periplasm) (GLYt4pp)
   Glycine [periplasm] + Sodium [periplasm] → Glycine [cytosol] + Sodium [cytosol]
   Genes: alsT [UMNK88_6]
   MetaNetX MNXR100351

155. Guanine transport in via proton symport (periplasm) (GUAt2pp)
   Guanine [periplasm] + H+ [periplasm] → Guanine [cytosol] + H+ [cytosol]
   Genes: UMNK88_4459
   MetaNetX MNXR100466

156. Guanine transport via diffusion (periplasm) (GUAtpp)
   Guanine [periplasm] ⇌ Guanine [cytosol]
   MetaNetX MNXR100465

157. Hydrogen transport diffusion (periplasm) (H2tpp)
   Hydrogen [periplasm] ⇌ Hydrogen [cytosol]
   Genes: none (spontaneous)
   MetaNetX MNXR100495

158. H2O transport via diffusion (periplasm) (H2Otpp)
   H2O [periplasm] ⇌ H2O [cytosol]
   Genes: UMNK88_971 (can also be spontaneous)
   Rhea 29668, 29669; MetaNetX MNXR98641

159. 3-hydroxycinnamic acid transport via proton symport, reversible (periplasm) (HCINNMt2rpp)
   3-hydroxycinnamic acid [periplasm] + H+ [periplasm] ⇌ 3-hydroxycinnamic acid [cytosol] + H+ [cytosol]
   Genes: UMNK88_403
   MetaNetX MNXR100570

160. H2s transport (periplasm) (H2St1pp)
   Hydrogen sulfide [cytosol] → Hydrogen sulfide [periplasm]
   Genes: none (spontaneous)
   MetaNetX MNXR100494

161. Hexanoate transport via proton symport, reversible (periplasm) (HEXt2rpp)
   H+ [periplasm] + Hexanoate (n-C6:0) [periplasm] ⇌ H+ [cytosol] + Hexanoate (n-C6:0) [cytosol]
   Genes: UMNK88_2772
   MetaNetX MNXR100622

162. Hypoxanthine transport (periplasm) (HYXNtpp)
   Hypoxanthine [periplasm] ⇌ Hypoxanthine [cytosol]
   MetaNetX MNXR100749

163. KDO(2)-lipid IV A transport via ABC system (periplasm) (K2L4Aabcpp)
   ATP [cytosol] + H2O [cytosol] + KDO(2)-lipid IV(A) [cytosol] → ADP [cytosol] + H+ [cytosol] + KDO(2)-lipid IV(A) [periplasm] + Phosphate [cytosol]
   Genes: msbA [UMNK88_1067]
   Rhea 35248, 35249; MetaNetX MNXR100899

164. L-histidine transport via ABC system (periplasm) (HISabcpp), EC 3.6.3.21
   ATP [cytosol] + H2O [cytosol] + L-Histidine [periplasm] → ADP [cytosol] + H+ [cytosol] + L-Histidine [cytosol] + Phosphate [cytosol]
   Genes: UMNK88_2860 and UMNK88_2858 and UMNK88_2857 and UMNK88_2859
   Rhea 29893, 29894; MetaNetX MNXR100644

165. L-histidine reversible transport via proton symport (periplasm) (HISt2rpp)
   H+ [periplasm] + L-Histidine [periplasm] ⇌ H+ [cytosol] + L-Histidine [cytosol]
   Genes: UMNK88_110
   Rhea 37049, 37050; MetaNetX MNXR100645

166. L-homoserineserine efflux via proton symport (HOMt2pp)
   H+ [periplasm] + L-Homoserine [cytosol] → H+ [cytosol] + L-Homoserine [periplasm]
   Genes: UMNK88_853 or UMNK88_4637
   Rhea 29004, 29003; MetaNetX MNXR100676

167. L-isoleucine transport via ABC system (periplasm) (ILEabcpp)
   ATP [cytosol] + H2O [cytosol] + L-Isoleucine [periplasm] → ADP [cytosol] + H+ [cytosol] + L-Isoleucine [cytosol] + Phosphate [cytosol]
   Genes: UMNK88_4223 and UMNK88_4224 and UMNK88_4226 and UMNK88_4230 and UMNK88_4225
   Rhea 29820, 29819; MetaNetX MNXR100821

168. L-isoleucine reversible transport via proton symport (periplasm) (ILEt2rpp)
   H+ [periplasm] + L-Isoleucine [periplasm] ⇌ H+ [cytosol] + L-Isoleucine [cytosol]
   Genes: brnQ [UMNK88_451]
   MetaNetX MNXR100822

169. 3-(3-hydroxyphenyl)propionate transport via proton symport, reversible (periplasm) (HPPPNt2rpp)
   3-(3-hydroxy-phenyl)propionate [periplasm] + H+ [periplasm] ⇌ 3-(3-hydroxy-phenyl)propionate [cytosol] + H+ [cytosol]
   Genes: UMNK88_403
   Rhea 28910, 28907; MetaNetX MNXR100696

170. Indole transport via proton symport, reversible (periplasm) (INDOLEt2rpp)
   H+ [periplasm] + Indole [periplasm] ⇌ H+ [cytosol] + Indole [cytosol]
   Genes: UMNK88_3921
   Rhea 29228, 29227; MetaNetX MNXR100835

171. Na+/myo-inositol symporter (periplasm) (INOSTt4pp)
   Myo-Inositol [periplasm] + Sodium [periplasm] → Myo-Inositol [cytosol] + Sodium [cytosol]
   Genes: UMNK88_4489
   MetaNetX MNXR100840

172. Inosine transport in via proton symport (periplasm) (INSt2pp_copy1)
   H+ [periplasm] + Inosine [periplasm] → H+ [cytosol] + Inosine [cytosol]
   Genes: UMNK88_3663
   Rhea 29965, 29964; MetaNetX MNXR100850

173. Inosine transport in via proton symport (periplasm) (INSt2pp_copy2)
   H+ [periplasm] + Inosine [periplasm] ⇌ H+ [cytosol] + Inosine [cytosol]
   Genes: UMNK88_3007
   Rhea 29965, 29964; MetaNetX MNXR100850

174. Isethionate transport via ABC system (periplasm) (ISETACabcpp)
   ATP [cytosol] + H2O [cytosol] + Isethionic acid [periplasm] → ADP [cytosol] + H+ [cytosol] + Isethionic acid [cytosol] + Phosphate [cytosol]
   Genes: (tauA [UMNK88_415] and UMNK88_416 and UMNK88_417) or (UMNK88_1091 and UMNK88_1088 and UMNK88_1089)
   MetaNetX MNXR100880

175. Lipoate transport via proton symport (periplasm) (LIPOt2pp)
   H+ [periplasm] + Lipoate [periplasm] → H+ [cytosol] + Lipoate [cytosol]
   MetaNetX MNXR101091

176. L-Lyxose transport via proton symport (periplasm) (LYXt2pp)
   H+ [periplasm] + L-Lyxose [periplasm] → H+ [cytosol] + L-Lyxose [cytosol]
   Genes: UMNK88_4743
   MetaNetX MNXR101271

177. D-Malate transport via proton symport (2 H) (periplasm) (MALDt2_2pp)
   2 H+ [periplasm] + D-Malate [periplasm] → 2 H+ [cytosol] + D-Malate [cytosol]
   Genes: UMNK88_4307
   Rhea 28715, 28716; MetaNetX MNXR101340

178. Maltohexaose transport via ABC system (periplasm) (MALTHXabcpp)
   ATP [cytosol] + H2O [cytosol] + Maltohexaose [periplasm] → ADP [cytosol] + H+ [cytosol] + Maltohexaose [cytosol] + Phosphate [cytosol]
   Genes: UMNK88_4888 and UMNK88_4887 and UMNK88_4886 and UMNK88_4889
   MetaNetX MNXR101353

179. Maltopentaose transport via ABC system (periplasm) (MALTPTabcpp)
   ATP [cytosol] + H2O [cytosol] + Maltopentaose [periplasm] → ADP [cytosol] + H+ [cytosol] + Maltopentaose [cytosol] + Phosphate [cytosol]
   Genes: UMNK88_4888 and UMNK88_4887 and UMNK88_4886 and UMNK88_4889
   MetaNetX MNXR101355

180. Maltotriose transport via ABC system (periplasm) (MALTTRabcpp), EC 3.6.3
   ATP [cytosol] + H2O [cytosol] + Maltotriose [periplasm] → ADP [cytosol] + H+ [cytosol] + Maltotriose [cytosol] + Phosphate [cytosol]
   Genes: UMNK88_4888 and UMNK88_4887 and UMNK88_4886 and UMNK88_4889
   MetaNetX MNXR101358

181. L-lactate reversible transport via proton symport (periplasm) (L_LACt2rpp)
   H+ [periplasm] + L-Lactate [periplasm] ⇌ H+ [cytosol] + L-Lactate [cytosol]
   Genes: UMNK88_3724
   Rhea 29418, 29415; MetaNetX MNXR101277

182. Maltotetraose transport via ABC system (periplasm) (MALTTTRabcpp), EC 3.6.3
   ATP [cytosol] + H2O [cytosol] + Maltotetraose [periplasm] → ADP [cytosol] + H+ [cytosol] + Maltotetraose [cytosol] + Phosphate [cytosol]
   Genes: UMNK88_4888 and UMNK88_4887 and UMNK88_4886 and UMNK88_4889
   MetaNetX MNXR101360

183. Maltose transport via ABC system (periplasm) (MALTabcpp), EC 3.6.3.19
   ATP [cytosol] + H2O [cytosol] + Maltose [periplasm] → ADP [cytosol] + H+ [cytosol] + Maltose [cytosol] + Phosphate [cytosol]
   Genes: UMNK88_4888 and UMNK88_4887 and UMNK88_4886 and UMNK88_4889
   Rhea 22134, 22135; MetaNetX MNXR101362

184. Maltose transport via PEP:Pyr PTS (periplasm) (MALTptspp)
   Maltose [periplasm] + Phosphoenolpyruvate [cytosol] → Maltose 6'-phosphate [cytosol] + Pyruvate [cytosol]
   Genes: ptbA [UMNK88_3019] and UMNK88_2080 and UMNK88_3017 and ptsP [UMNK88_3018]
   MetaNetX MNXR101363

185. Mannose-6-phosphate transport via phosphate antiport (periplasm) (MAN6Pt6_2pp)
   D-Mannose 6-phosphate [periplasm] + 2 Phosphate [cytosol] → D-Mannose 6-phosphate [cytosol] + 2 Phosphate [periplasm]
   Genes: UMNK88_4475
   MetaNetX MNXR101384

186. 2-O-alpha-mannosyl-D-glycerate transport via PEP:Pyr PTS (periplasm) (MANGLYCptspp)
   2(alpha-D-Mannosyl)-D-glycerate [periplasm] + Phosphoenolpyruvate [cytosol] → 2(alpha-D-Mannosyl-6-phosphate)-D-glycerate [cytosol] + Pyruvate [cytosol]
   Genes: hrsA [UMNK88_767] and UMNK88_3017 and ptsP [UMNK88_3018]
   MetaNetX MNXR101394

187. D-mannose transport via PEP:Pyr PTS (periplasm) (MANptspp)
   D-Mannose [periplasm] + Phosphoenolpyruvate [cytosol] → D-Mannose 6-phosphate [cytosol] + Pyruvate [cytosol]
   Genes: UMNK88_2287 and UMNK88_2288 and UMNK88_2289 and UMNK88_3017 and ptsP [UMNK88_3018]
   MetaNetX MNXR101401

188. L-alanyl-D-glutamate transport in via proton symport (periplasm) (LALADGLUtpp)
   L-alanine-D-glutamate [periplasm] + H+ [periplasm] → L-alanine-D-glutamate [cytosol] + H+ [cytosol]
   Genes: UMNK88_2094 or UMNK88_4271 or UMNK88_4996 or UMNK88_745
   Rhea 35123, 35126; MetaNetX MNXR101004

189. L-alanyl-L-glutamate transport in via proton symport (periplasm) (LALALGLUtpp)
   L-alanine-L-glutamate [periplasm] + H+ [periplasm] → L-alanine-L-glutamate [cytosol] + H+ [cytosol]
   Genes: UMNK88_2094 or UMNK88_4271 or UMNK88_4996 or UMNK88_745
   Rhea 35131, 35132; MetaNetX MNXR101006

190. Methanol reversible transport via diffusion (periplasm) (MEOHtrpp)
   Methanol [periplasm] ⇌ Methanol [cytosol]
   Genes: none (spontaneous)
   Rhea 34873, 34872; MetaNetX MNXR101464

191. Mannitol transport via PEP:Pyr PTS (periplasm) (MNLptspp)
   D-Mannitol [periplasm] + Phosphoenolpyruvate [cytosol] → D-Mannitol 1-phosphate [cytosol] + Pyruvate [cytosol]
   Genes: mtlA [UMNK88_4385] and UMNK88_3017 and ptsP [UMNK88_3018]
   MetaNetX MNXR101677

192. Manganese (Mn+2) transport in via proton symport (periplasm) (MNt2pp)
   H+ [periplasm] + Manganese [periplasm] → H+ [cytosol] + Manganese [cytosol]
   Genes: UMNK88_2991
   Rhea 29007, 29010; MetaNetX MNXR101681

193. D-methionine transport via ABC system (periplasm) (METDabcpp)
   ATP [cytosol] + H2O [cytosol] + D-Methionine [periplasm] → ADP [cytosol] + H+ [cytosol] + D-Methionine [cytosol] + Phosphate [cytosol]
   Genes: UMNK88_204 and metN [UMNK88_205] and UMNK88_203
   Rhea 29770, 29767; MetaNetX MNXR101472

194. L-methionine S-oxide transport via ABC system (periplasm) (METSOX1abcpp)
   ATP [cytosol] + H2O [cytosol] + L-Methionine Sulfoxide [periplasm] → ADP [cytosol] + H+ [cytosol] + L-Methionine Sulfoxide [cytosol] + Phosphate [cytosol]
   MetaNetX MNXR101482

195. L-methionine R-oxide transport via ABC system (periplasm) (METSOX2abcpp)
   ATP [cytosol] + H2O [cytosol] + L-methionine-R-sulfoxide [periplasm] → ADP [cytosol] + H+ [cytosol] + L-methionine-R-sulfoxide [cytosol] + Phosphate [cytosol]
   MetaNetX MNXR138592

196. L-methionine transport via ABC system (periplasm) (METabcpp)
   ATP [cytosol] + H2O [cytosol] + L-Methionine [periplasm] → ADP [cytosol] + H+ [cytosol] + L-Methionine [cytosol] + Phosphate [cytosol]
   Genes: UMNK88_204 and metN [UMNK88_205] and UMNK88_203
   Rhea 29780, 29779; MetaNetX MNXR101489

197. Methanesulfonate transport via ABC system (periplasm) (MSO3abcpp)
   ATP [cytosol] + H2O [cytosol] + Methanesulfonate [periplasm] → ADP [cytosol] + H+ [cytosol] + Methanesulfonate [cytosol] + Phosphate [cytosol]
   Genes: UMNK88_1091 and UMNK88_1088 and UMNK88_1089
   MetaNetX MNXR101741

198. Nicotinic acid uptake (periplasm) (NACtpp)
   Nicotinate [periplasm] → Nicotinate [cytosol]
   MetaNetX MNXR101808

199. L-leucine transport via ABC system (periplasm) (LEUabcpp)
   ATP [cytosol] + H2O [cytosol] + L-Leucine [periplasm] → ADP [cytosol] + H+ [cytosol] + L-Leucine [cytosol] + Phosphate [cytosol]
   Genes: (UMNK88_4223 and UMNK88_4224 and UMNK88_4226 and UMNK88_4230 and UMNK88_4225) or (UMNK88_4223 and UMNK88_4224 and UMNK88_4226 and UMNK88_4227 and UMNK88_4225)
   Rhea 29810, 29808; MetaNetX MNXR101054

200. L-leucine reversible transport via proton symport (periplasm) (LEUt2rpp)
   H+ [periplasm] + L-Leucine [periplasm] ⇌ H+ [cytosol] + L-Leucine [cytosol]
   Genes: brnQ [UMNK88_451]
   MetaNetX MNXR101055

201. NMN permease (periplasm) (NMNPtpp)
   NMN [periplasm] → NMN [cytosol]
   Genes: pnuC [UMNK88_790]
   Rhea 28485, 28483; MetaNetX MNXR101972

202. NMN transport via NMN glycohydrolase (periplasm) (NMNt7pp), EC 3.2.2.14
   H2O [cytosol] + NMN [periplasm] → H+ [cytosol] + Nicotinamide [cytosol] + Alpha-D-Ribose 5-phosphate [cytosol]
   MetaNetX MNXR101974

203. Phosphatidylglycerol transport via ABC system (n-C16:0, periplasm) (PG160abcpp)
   ATP [cytosol] + H2O [cytosol] + Phosphatidylglycerol (dihexadecanoyl, n-C16:0) [cytosol] → ADP [cytosol] + H+ [cytosol] + Phosphatidylglycerol (dihexadecanoyl, n-C16:0) [periplasm] + Phosphate [cytosol]
   Genes: msbA [UMNK88_1067]
   MetaNetX MNXR102519

204. Phosphatidylglycerol transport via ABC system (n-C16:1, periplasm) (PG161abcpp)
   ATP [cytosol] + H2O [cytosol] + Phosphatidylglycerol (dihexadec-9-enoyl, n-C16:1) [cytosol] → ADP [cytosol] + H+ [cytosol] + Phosphatidylglycerol (dihexadec-9-enoyl, n-C16:1) [periplasm] + Phosphate [cytosol]
   Genes: msbA [UMNK88_1067]
   MetaNetX MNXR102520

205. Phosphatidylglycerol transport via ABC system (n-C18:0, periplasm) (PG180abcpp)
   ATP [cytosol] + H2O [cytosol] + Phosphatidylglycerol (dioctadecanoyl, n-C18:0) [cytosol] → ADP [cytosol] + H+ [cytosol] + Phosphatidylglycerol (dioctadecanoyl, n-C18:0) [periplasm] + Phosphate [cytosol]
   Genes: msbA [UMNK88_1067]
   MetaNetX MNXR102521

206. Phosphatidylglycerol transport via ABC system (n-C18:1, periplasm) (PG181abcpp)
   ATP [cytosol] + H2O [cytosol] + Phosphatidylglycerol (dioctadec-11-enoyl, n-C18:1) [cytosol] → ADP [cytosol] + H+ [cytosol] + Phosphatidylglycerol (dioctadec-11-enoyl, n-C18:1) [periplasm] + Phosphate [cytosol]
   Genes: msbA [UMNK88_1067]
   MetaNetX MNXR102524

207. Phosphatidate transport via ABC system (n-C12:0, periplasm) (PA120abcpp)
   ATP [cytosol] + H2O [cytosol] + 1,2-didodecanoyl-sn-glycerol 3-phosphate [cytosol] → ADP [cytosol] + H+ [cytosol] + 1,2-didodecanoyl-sn-glycerol 3-phosphate [periplasm] + Phosphate [cytosol]
   Genes: msbA [UMNK88_1067]
   MetaNetX MNXR102304

208. Phosphatidate transport via ABC system (n-C14:0, periplasm) (PA140abcpp)
   ATP [cytosol] + H2O [cytosol] + 1,2-ditetradecanoyl-sn-glycerol 3-phosphate [cytosol] → ADP [cytosol] + H+ [cytosol] + 1,2-ditetradecanoyl-sn-glycerol 3-phosphate [periplasm] + Phosphate [cytosol]
   Genes: msbA [UMNK88_1067]
   MetaNetX MNXR102305

209. Phosphatidate transport via ABC system (n-C14:1, periplasm) (PA141abcpp)
   ATP [cytosol] + H2O [cytosol] + 1,2-ditetradec-7-enoyl-sn-glycerol 3-phosphate [cytosol] → ADP [cytosol] + H+ [cytosol] + 1,2-ditetradec-7-enoyl-sn-glycerol 3-phosphate [periplasm] + Phosphate [cytosol]
   Genes: msbA [UMNK88_1067]
   MetaNetX MNXR102306

210. Phosphatidylglycerophosphate transport via ABC system (n-C12:0, periplasm) (PGP120abcpp)
   ATP [cytosol] + H2O [cytosol] + Phosphatidylglycerophosphate (didodecanoyl, n-C12:0) [cytosol] → ADP [cytosol] + H+ [cytosol] + Phosphatidylglycerophosphate (didodecanoyl, n-C12:0) [periplasm] + Phosphate [cytosol]
   Genes: msbA [UMNK88_1067]
   MetaNetX MNXR102550

211. Phosphatidylglycerophosphate transport via ABC system (n-C14:0, periplasm) (PGP140abcpp)
   ATP [cytosol] + H2O [cytosol] + Phosphatidylglycerophosphate (ditetradecanoyl, n-C14:0) [cytosol] → ADP [cytosol] + H+ [cytosol] + Phosphatidylglycerophosphate (ditetradecanoyl, n-C14:0) [periplasm] + Phosphate [cytosol]
   Genes: msbA [UMNK88_1067]
   MetaNetX MNXR102551

212. Phosphatidylglycerophosphate transport via ABC system (n-C14:1, periplasm) (PGP141abcpp)
   ATP [cytosol] + H2O [cytosol] + Phosphatidylglycerophosphate (ditetradec-7-enoyl, n-C14:1) [cytosol] → ADP [cytosol] + H+ [cytosol] + Phosphatidylglycerophosphate (ditetradec-7-enoyl, n-C14:1) [periplasm] + Phosphate [cytosol]
   Genes: msbA [UMNK88_1067]
   MetaNetX MNXR102552

213. Phosphatidylglycerophosphate transport via ABC system (n-C16:0, periplasm) (PGP160abcpp)
   ATP [cytosol] + H2O [cytosol] + Phosphatidylglycerophosphate (dihexadecanoyl, n-C16:0) [cytosol] → ADP [cytosol] + H+ [cytosol] + Phosphatidylglycerophosphate (dihexadecanoyl, n-C16:0) [periplasm] + Phosphate [cytosol]
   Genes: msbA [UMNK88_1067]
   MetaNetX MNXR102553

214. Phosphatidylglycerophosphate transport via ABC system (n-C16:1, periplasm) (PGP161abcpp)
   ATP [cytosol] + H2O [cytosol] + Phosphatidylglycerophosphate (dihexadec-9-enoyl, n-C16:1) [cytosol] → ADP [cytosol] + H+ [cytosol] + Phosphatidylglycerophosphate (dihexadec-9-enoyl, n-C16:1) [periplasm] + Phosphate [cytosol]
   Genes: msbA [UMNK88_1067]
   MetaNetX MNXR102554

215. Phosphatidylglycerophosphate transport via ABC system (n-C18:0, periplasm) (PGP180abcpp)
   ATP [cytosol] + H2O [cytosol] + Phosphatidylglycerophosphate (dioctadecanoyl, n-C18:0) [cytosol] → ADP [cytosol] + H+ [cytosol] + Phosphatidylglycerophosphate (dioctadecanoyl, n-C18:0) [periplasm] + Phosphate [cytosol]
   Genes: msbA [UMNK88_1067]
   MetaNetX MNXR102555

216. Phosphatidylglycerophosphate transport via ABC system (n-C18:1, periplasm) (PGP181abcpp)
   ATP [cytosol] + H2O [cytosol] + Phosphatidylglycerophosphate (dioctadec-11-enoyl, n-C18:1) [cytosol] → ADP [cytosol] + H+ [cytosol] + Phosphatidylglycerophosphate (dioctadec-11-enoyl, n-C18:1) [periplasm] + Phosphate [cytosol]
   Genes: msbA [UMNK88_1067]
   MetaNetX MNXR102558

217. Phosphatidate transport via ABC system (n-C16:0, periplasm) (PA160abcpp)
   ATP [cytosol] + H2O [cytosol] + 1,2-dihexadecanoyl-sn-glycerol 3-phosphate [cytosol] → ADP [cytosol] + H+ [cytosol] + 1,2-dihexadecanoyl-sn-glycerol 3-phosphate [periplasm] + Phosphate [cytosol]
   Genes: msbA [UMNK88_1067]
   MetaNetX MNXR102307

218. Phosphatidate transport via ABC system (n-C16:1, periplasm) (PA161abcpp)
   ATP [cytosol] + H2O [cytosol] + 1,2-dihexadec-9-enoyl-sn-glycerol 3-phosphate [cytosol] → ADP [cytosol] + H+ [cytosol] + 1,2-dihexadec-9-enoyl-sn-glycerol 3-phosphate [periplasm] + Phosphate [cytosol]
   Genes: msbA [UMNK88_1067]
   MetaNetX MNXR102308

219. Phosphatidate transport via ABC system (n-C18:0, periplasm) (PA180abcpp)
   ATP [cytosol] + H2O [cytosol] + 1,2-dioctadecanoyl-sn-glycerol 3-phosphate [cytosol] → ADP [cytosol] + H+ [cytosol] + 1,2-dioctadecanoyl-sn-glycerol 3-phosphate [periplasm] + Phosphate [cytosol]
   Genes: msbA [UMNK88_1067]
   MetaNetX MNXR102309

220. Phosphatidate transport via ABC system (n-C18:1, periplasm) (PA181abcpp)
   ATP [cytosol] + H2O [cytosol] + 1,2-dioctadec-11-enoyl-sn-glycerol 3-phosphate [cytosol] → ADP [cytosol] + H+ [cytosol] + 1,2-dioctadec-11-enoyl-sn-glycerol 3-phosphate [periplasm] + Phosphate [cytosol]
   Genes: msbA [UMNK88_1067]
   MetaNetX MNXR102310

221. Protoheme transport via ABC system (periplasm) (PHEMEabcpp), EC 3.6.3.41
   ATP [cytosol] + H2O [cytosol] + Protoheme [cytosol] → ADP [cytosol] + H+ [cytosol] + Protoheme [periplasm] + Phosphate [cytosol]
   Genes: ccmA [UMNK88_2748] and ccmB [UMNK88_2747] and ccmC [UMNK88_2746] and ccmD [UMNK88_2745] and UMNK88_2744
   Rhea 19261, 19262; MetaNetX MNXR102624